# Visugromab (USAN/INN)
KEGG drug D13004

Properties:
- Formula: C6434H9922N1686O2012S46
- Exact mass: 144469.3062
- Mol weight: 144558.78
- Type: Peptide Monoclonal antibody
- Sequence: (Heavy chain) QITLKESGPT LVKPTQTLTL TCTFSGFSLS TSGMGVSWIR QPPGKGLEWL AHIYWDDDKR YNPTLKSRLT ITKDPSKNQV VLTMTNMDPV DTATYYCARS SYGAMDYWGQ GTLVTVSSAS TKGPSVFPLA PCSRSTSEST AALGCLVKDY FPEPVTVSWN SGALTSGVHT FPAVLQSSGL YSLSSVVTVP SSSLGTKTYT CNVDHKPSNT KVDKRVESKY GPPCPPCPAP EFLGGPSVFL FPPKPKDTLM ISRTPEVTCV VVDVSQEDPE VQFNWYVDGV EVHNAKTKPR EEQFNSTYRV VSVLTVLHQD WLNGKEYKCK VSNKGLPSSI EKTISKAKGQ PREPQVYTLP PSQEEMTKNQ VSLTCLVKGF YPSDIAVEWE SNGQPENNYK TTPPVLDSDG SFFLYSRLTV DKSRWQEGNV FSCSVMHEAL HNHYTQKSLS LSLG (Light chain) DIVLTQSPSF LSASVGDRVT ITCKASQNVG TNVAWFQQKP GKSPKALIYS ASYRYSGVPD RFTGSGSGTE FTLTISSLQP EDFAAYFCQQ YNNFPYTFGG GTKLEIKRTV AAPSVFIFPP SDEQLKSGTA SVVCLLNNFY PREAKVQWKV DNALQSGNSQ ESVTEQDSKD STYSLSSTLT LSKADYEKHK VYACEVTHQG LSSPVTKSFN RGEC (Disulfide bridge: H22-H97, H132-H145, H201-L214, H224-H'224, H227-H'227, H259-H319, H365-H423, H'22-H'97, H'132-H'145, H'201-L'214, H'259-H'319, H'365-H'423, L23-L88, L134-L194, L'23-L'88, L'134-L'194)

Efficacy:
- Antineoplastic, Anti-growth differentiation factor 15 antibody

Targets:
- GDF15

Pathways of the targets:
- Cytokine-cytokine receptor interaction (hsa04060)

Classification:
- Target-based classification of drugs > Signaling molecules and receptors > Cytokines > Transforming growth factors (RSTK-binding) > GDF15

Cross-references:
- CAS: 2556646-63-8
- PubChem: 504099520
